# Unc13a-Rab3a-Rims2 complex
Organism: Rattus norvegicus
Source: CORUM 5.0

Subunits:
1. Rab3a
2. Rims2
3. Unc13a